Regulon: cg3082 regulon
Organism: Corynebacterium glutamicum ATCC 13032
Source: CoryneRegNet 7

Repressed targets (4):
Operon starting at cg3082
  - cg3085: experimental
  - cg3083: experimental
  - cg3082: experimental
  - cg3084: experimental
